pentadecanoic acid
Mus musculus, Comparative Toxicogenomics Database, MeSH C117025

Effects on cell and tissue processes:
- [NR1I2 protein affects fatty acid metabolic process] which affects the abundance of pentadecanoic acid, in Liver (PMID 38971454)
- [Palm Oil affects fatty acid metabolic process] which results in increased abundance of pentadecanoic acid, in Liver (PMID 39197524)
